Estradiol
Apodemus agrarius, Comparative Toxicogenomics Database, MeSH D004958

Estradiol results in increased expression of mRNA:
- COX1, CYP1A1, GHR, SHBG (PMID 33822518)

Effects on cell and tissue processes:
- Estradiol results in decreased cellular metabolic process, in Embryo, Mammalian, Fibroblasts, Cells, Cultured (PMID 33822518)
